GALR3+GPR151
Organism: Homo sapiens
Identifier: complex of O60755_Q8TDV0

Regulation collected from pathway and interaction resources:
1. Signalling regulators without a cited paper, each acts on GALR3+GPR151: GAL, GALP, SPX [CellPhoneDB]

Intercellular roles and location: cell surface, extracellular, plasma membrane, plasma membrane transmembrane, receptor, transmembrane